fluoren-9-ol
Homo sapiens, Comparative Toxicogenomics Database, MeSH C042788

Effects on cell and tissue processes:
- fluoren-9-ol results in decreased gene expression, in Plasma (PMID 26758679)
- fluoren-9-ol results in decreased respiratory system process, in Lung (PMID 26636906)
